MNXR145391: L amino acid ligase ser his

Reaction: L-histidine (MNXM1107769) + ATP (MNXM3) + L-serine (MNXM737787) = ADP (MNXM40333) + Ser His (MNXM732566) + phosphate (MNXM9)
Not balanced or not checked.
Compounds:
- L-histidine (MNXM1107769; chebi:57595), C6H9N3O2, charge 0, SMILES [NH3+][C@@H](CC1=CNC=N1)C(=O)[O-]
- ATP (MNXM3; chebi:30616), C10H12N5O13P3, charge -4, SMILES NC1=NC=NC2=C1N=CN2[C@@H]1O[C@H](COP(=O)([O-])OP(=O)([O-])OP(=O)([O-])[O-])[C@@H](O)[C@H]1O
- L-serine (MNXM737787; chebi:33384), C3H7NO3, charge 0, SMILES [NH3+][C@@H](CO)C(=O)[O-]
- ADP (MNXM40333; chebi:456216), C10H12N5O10P2, charge -3, SMILES NC1=NC=NC2=C1N=CN2[C@@H]1O[C@H](COP(=O)([O-])OP(=O)([O-])[O-])[C@@H](O)[C@H]1O
- Ser His (MNXM732566; biggM:ser_L_his__L)
- phosphate (MNXM9; chebi:43474), HO4P, charge -2, SMILES [H]OP(=O)([O-])[O-]

The same reaction in each source database:
- BiGG LAAL41 (L amino acid ligase ser his): ADP C10H12N5O10P2 + H+ + Phosphate + Ser His C9H14N4O4 = ATP C10H12N5O13P3 + L-Histidine + L-Serine
